Gluconeogenesis in Prochlorococcus marinus (strain MIT 9312)

Class: Carbohydrate biosynthesis

Member: Glucose-6-phosphate isomerase, gene pgi (PMT9312_0910), UniProt Q31AX5, EC 5.3.1.9
  alpha-D-glucose 6-phosphate = beta-D-fructose 6-phosphate [RHEA:11816]
  Location: Cytoplasm
  Function: Catalyzes the reversible isomerization of glucose-6-phosphate to fructose-6-phosphate.
  Evidence for the pathway: by sequence model
Member: Triosephosphate isomerase, gene tpiA (PMT9312_0971), UniProt Q31AR4, EC 5.3.1.1
  D-glyceraldehyde 3-phosphate = dihydroxyacetone phosphate [RHEA:18585]
  Location: Cytoplasm
  Function: Involved in the gluconeogenesis. Catalyzes stereospecifically the conversion of dihydroxyacetone phosphate (DHAP) to D-glyceraldehyde-3-phosphate (G3P).
  Evidence for the pathway: by sequence model
